ADRA2C-APLP1 complex
Homo sapiens, CORUM

Functions: temperature homeostasis; G protein-coupled receptor signaling pathway; regulation of blood pressure; regulation of adenylate cyclase activity; adrenergic receptor signaling pathway
Drugs: Alpha2-adrenergic receptor agonists exert potent analgesic and sedative/hypnotic effects. Agonist treatment tended to increase the amount of alpha2A-adrenergic receptor associated with APLP1 while coimmunoprecipitations were not affected by the state of receptor phosphorylation or cotransfection of arrestin-3 (PMID: 16531006).
Cell line: in vitro
Purification: gst pull down
Reference: PMID 16531006

Subunits (2):
- APLP1 (amyloid beta precursor like protein 1): Amyloid beta precursor like protein 1
- ADRA2C (adrenoceptor alpha 2C): Alpha-2C adrenergic receptor
